MNXR197278: reaction in the MetaNetX namespace

Reaction: sphing-4-enine (MNXM1364421) + octadecanoate (MNXM236) = N-octadecanoylsphing-4-enine (MNXM1369605) + H2O (WATER)
Mass and charge balanced.
Compounds:
- sphing-4-enine (MNXM1364421; chebi:57756), C18H38NO2, charge 1, SMILES CCCCCCCCCCCCC/C=C/[C@@H](O)[C@@H]([NH3+])CO
- octadecanoate (MNXM236; chebi:25629), C18H35O2, charge -1, SMILES CCCCCCCCCCCCCCCCCC(=O)[O-]
- N-octadecanoylsphing-4-enine (MNXM1369605; chebi:72961), C36H71NO3, charge 0, SMILES CCCCCCCCCCCCC/C=C/[C@@H](O)[C@H](CO)NC(=O)CCCCCCCCCCCCCCCCC
- H2O (WATER; mnx:WATER), H2O, charge 0, SMILES [H]O[H]

The same reaction in each source database:
- Rhea 41279: N-octadecanoylsphing-4-enine + H2O = sphing-4-enine + octadecanoate
